Proposed regulatory mechanism of ERB in colitis-associated colon cancer
Estrogen Receptor-β Protects Against Colitis-Associated Neoplasia in Mice. Diana Saleiro, et al. Int J Cancer. ;131(11):2553-2561. PMC3404195, F6

Proposed regulatory mechanism of ERβ in colitis-associated colon cancer. In inflammatory bowel disease, pro-inflammatory cytokines, such as IL-17, TNFα, IL-6, and IFNγ, activate the NFκB signaling pathway and increase iNOS levels. In turn, iNOS is involved in initiating inflammation and inducing DNA damage that activate β-catenin. Both NFκB and β-catenin signaling pathways enhance the progression of colitis-associated colonic tumorigenesis. Poor tumor prognosis is characterized by an increase in MUC1, and a decrease in MUC2 and Cav-1. Our results suggest a potential role for ERβ in the regulation of several molecules highlighted in this model. ERβ signals appear to suppress AOM/DSS-induced IL-17, TNFα, IL-6, IFNγ, iNOS, NFκB, and MUC1 represented in green, and to preserve MUC2 and Cav-1 expressions represented in red. Molecules represented in white were implicated in the literature in IBD-induced colon cancer development.

Automatic matches of the figure's words to Homo sapiens gene names (unchecked): IFNG, IL6R, JAK1, STAT3, STAT1, CTNNB1, CAV1, MUC1, MUC2
